Target: ANKS6
Organism: Homo sapiens
Identifier: Q68DC2
Protein name: Ankyrin repeat and SAM domain-containing protein 6

Regulation collected from pathway and interaction resources:
- FOXP3 (Forkhead box protein P3) regulates transcription of ANKS6 [HTRIdb; PMID 20554955]
- Binding partners, no direction known: APP [HINT, InnateDB; PMID 21244100, 21832049]

Intercellular roles and location: intracellular